Spermidine biosynthesis in Halorhodospira halophila (strain DSM 244 / SL1) (Ectothiorhodospira halophila (strain DSM 244 / SL1))

Class: Amine and polyamine biosynthesis

Sub-pathway: spermidine from putrescine
Step 1 of 1: Polyamine aminopropyltransferase, gene speE (Hhal_2411), UniProt A1WZR2, EC 2.5.1.16
  S-adenosyl 3-(methylsulfanyl)propylamine + putrescine = S-methyl-5'-thioadenosine + spermidine + H(+) [RHEA:12721]
  Location: Cytoplasm
  Evidence for the pathway: by sequence model
